NAD/NADH phosphorylation and dephosphorylation in Mycoplasmoides pneumoniae M129
Subsystem of OptFlux repository model iJW145, a genome-scale metabolic model of Mycoplasmoides pneumoniae M129. It holds 1 reaction and 1 gene.
The model file names no subsystems; reactions are grouped by the subsystem or pathway that their identifiers have in BiGG, VMH, KEGG or MetaCyc, so a group may be only a fragment of its pathway.

reaction | equation | compartment | EC | gene rule | PMID
IR00075: ATP:NADH 2'-phosphotransferase | ATP + NADH → H+ + NADPH + ADP | cytosol | - | MPN267 | -